MNXR170201: (2E,6E)-farnesyl-diphosphate diphosphate-lyase [cyclizing, (2Z,6E)-hedycaryol-forming]

Reaction: diphosphate + (2Z,6E)-hedycaryol = (2E,6E)-farnesyl diphosphate + H2O
Mass and charge balanced.
EC numbers: 4.2.3.187 ((2Z,6E)-hedycaryol synthase)

The same reaction in each source database:
- KEGG R11852 ((2E,6E)-farnesyl-diphosphate diphosphate-lyase [cyclizing, (2Z,6E)-hedycaryol-forming]): trans,trans-Farnesyl diphosphate + H2O <=> (2Z,6E)-Hedycaryol + Diphosphate
- Rhea 54060: (2E,6E)-farnesyl diphosphate + H2O = (2Z,6E)-hedycaryol + diphosphate
